microRNA: hsa-miR-20a-3p
Species: Homo sapiens
Database: miRTarBase
Content: experimentally tested microRNA to target interactions; genes are those of the organism named

Repressed targets with strong evidence (6):
- BID (BH3 interacting domain death agonist): Luciferase reporter assay, qRT-PCR, Western blot; PMID 28004114
- EGR2 (early growth response 2): Mass spectrometry, Western blot; PMID 26238942
- MMP2 (matrix metallopeptidase 2): Luciferase reporter assay, qRT-PCR, Western blotting (site GGGGCGCACUUUUAAAAGAG); PMID 33788053
- NR4A3 (nuclear receptor subfamily 4 group A member 3): Luciferase reporter assay, qRT-PCR, Western blot; PMID 26600038
- PTEN (phosphatase and tensin homolog): Immunohistochemistry, Luciferase reporter assay, qRT-PCR, Western blot (site GCACTTT); Luciferase reporter assay, Western blotting, Immunohistochemistry (IHC), qRT-PCR; PMID 26318586, 33125088
- SMO (smoothened, frizzled class receptor): Luciferase reporter assay, qRT-PCR, Western blot (site AUCGGGGCAGGGGGUAUGCAGAG, AUCGGGGCAGGGGGUGCCACGAG); PMID 27543062

Weak evidence from CLASH, PMID 23622248 (11):
- GARRE1 (granule associated Rac and RHOG effector 1)
- GPI (glucose-6-phosphate isomerase)
- HACD3 (3-hydroxyacyl-CoA dehydratase 3)
- KLHDC3 (kelch domain containing 3)
- LONP1 (lon peptidase 1, mitochondrial)
- MTPN (myotrophin)
- NF1 (neurofibromin 1)
- RASSF3 (Ras association domain family member 3)
- RBM33 (RNA binding motif protein 33)
- RPL15 (ribosomal protein L15)
- YTHDC1 (YTH N6-methyladenosine RNA binding protein C1)

Weak evidence from HITS-CLIP, PMID 19536157 (8):
AGPAT4, CMTM4, GYS1, HINFP, LRRC20, MCM8, TMEM11, ZBTB8B

Weak evidence from HITS-CLIP, PMID 23313552 (2):
CDC42, ITGBL1

Weak evidence from HITS-CLIP, PMID 23706177 (1):
CA6

Weak evidence from HITS-CLIP, PMID 23824327 (16):
STK40, UGT8, COL19A1, ZNF747, TMEM45B, FOXL1, DUSP28, STX1B, ERI1, SVEP1, CYP2B6, ZNF566, PKIA, DLGAP2, CLMP, VPS13D

Weak evidence from HITS-CLIP, PMID 27418678 (2):
- SIX1 (SIX homeobox 1)
- RTTN (rotatin)

Weak evidence from HITS-CLIP, PMID 28735896 (3):
AMFR, DR1, NCKAP1

Weak evidence from PAR-CLIP, PMID 20371350 (6):
ZCCHC14 STRBP HMGB2 VANGL1 YWHAQ GPBP1L1

Weak evidence from PAR-CLIP, PMID 21572407 (8):
PGM3, GAL, TNFRSF21, USP28, CSNK1G3, ASXL2, TNPO1, TENT5C

Weak evidence from PAR-CLIP, PMID 22012620 (7):
ADSS2, CCN1, KCNMB1, LINC02875, RBM48, TAF1D, WAPL

Weak evidence from PAR-CLIP, PMID 22100165 (4):
- GPC5 (glypican 5)
- HMGN2 (high mobility group nucleosomal binding domain 2)
- TRMT5 (tRNA methyltransferase 5)
- ZNF583 (zinc finger protein 583)

Weak evidence from PAR-CLIP, PMID 22291592 (2):
SLC71A1, TMEM67

Weak evidence from PAR-CLIP, PMID 23446348 (5):
- GIGYF1 (GRB10 interacting GYF protein 1)
- KPNA4 (karyopherin subunit alpha 4)
- MIOX (myo-inositol oxygenase)
- UNG (uracil DNA glycosylase)
- ZNF268 (zinc finger protein 268)

Weak evidence from PAR-CLIP, PMID 23592263 (1):
SLC16A7

Weak evidence from PAR-CLIP, PMID 24398324 (1):
- RMND5A (required for meiotic nuclear division 5 homolog A)

Weak evidence from PAR-CLIP, PMID 26701625 (3):
- MON2 (MON2 regulator of endosome-to-Golgi trafficking)
- FXR1 (FMR1 autosomal homolog 1)
- COX6C (cytochrome c oxidase subunit 6C)

Weak evidence from PAR-CLIP, PMID 27292025 (7):
HAUS3 HOXA11 ATP6V0E1 POTED OTUD3 POTEG POTEM
